Orthosulfamuron: biotransformation pathway (enviPath, EAWAG-SOIL)

Seven degradation compounds were found. The major degraded compound S1 increased from 1.68% AR at 0 day to 40.41% AR at 35 days, then it decreased to 22.21% AR at 63 days. The compound S2 increased from 3.22% AR at 7 days to 5.74% AR at 45 days, then it decreased to 4.80% AR at 63 days. The compound S4 increased from 0.99% AR at 7 days to 3.07% AR at 28 days, then it kept constant till 63 days. The compound S9 was present at about 1% only at 13 and 17 days. Other three minor compounds (S5, S6 and S7) were found, and their amount never reached values as high as 5% AR. The amount of unextracted radioactivity (bound residue) increased from 3.72% AR at 7 days to 41.28% AR at 63 days. The fractionation of organic matter of the bound residue at 45 and 63 days showed that the most radioactivity was in fulvic acid fractions (12.04% AR and 17.64% AR respectively) while minor amounts were in humic acid fractions (6.15% AR and 8.57% AR respectively) and humin fractions (5.15% AR and 7.27% AR respectively) Volatile radioactivity, as evolved 14C-CO2, increased from 0.38% AR at 17 days to 2.06% AR at 63 days. At 7 days and 13 days its amount was lower than detection limit. [Scacchi A., Pizzingrilli G., (2001b)]